Complex: Reelin complex
Organism: Mus musculus
Complex Portal accession: CPX-4524
Also called: Reelin homodimer
Assembly: Homodimer

Extracellular matrix, multifunctional signal glycoprotein complex that is secreted by Cajal-Retzius cells in marginal regions of the cerebral cortex and the hippocampus in the embryonic brain and by GABAergic interneurons in the adult brain. Binds to a variety of membrane receptors, such as the extracellular domains of lipoprotein receptors Vldlr (P98156) and Lrp8 (APOER2, Q924X6), both in a calcium-dependent manner, to Cadherin-related neuronal receptors (CNRs) or to alpha3beta1 integrin (CPX-3117). Receptor binding induces phosphorylation cascades, usually initiated by the phosphorylation of intracellular receptor adaptor protein DabB1 (P97318) or kinase Limk1 (P53668). Also modulates phosphorylation of Tau (P10637). Eventually, Reelin induces receptor clustering, particularly of VLDLR, and internalization of a Reelin-receptor complex results in Reelin degradation. Reeling-induced signaling affects the dynamics of the actin and microtubular cytoskeleton as well as membrane trafficking through the regulation of the activity of small GTPases. It affects polarization, differentiation, neuronal migration and layer formation in the cerebral cortex, the hippocampus or the cerebellum of the embryonic brain as well as migration of sympathetic preganglionic neurons in the spinal cord, where it seems to act as a barrier to neuronal migration. Also affects neuron growth, maturation, and synaptic activity in the postnatal and adult brain.

Properties: Each Reelin subunit is composed of a signal peptide, an F-spondin-like Reeler domain, a unique region named "H" that is subdivided in three subdomains termed X, Y and Z, eight Reelin-specific repeats (RR1-8), and a positively charged sequence at the C-terminus. Apoer2 and Vldlr as well as the calcium ion(s) bind to the central Reelin-specific repeats. Two Reelin subunits that bind each other by way of a disulfide-bond at C2101 and several non-covalent bonds form the basic complex unit. Subsequently, several homodimers form oligomeric supercomplexes.

Gene Ontology: regulation of neuron differentiation (GO:0045664); regulation of neuron migration (GO:2001222); regulation of synaptic activity (GO:0060025); positive regulation of protein phosphorylation (GO:0001934); reelin-mediated signaling pathway (GO:0038026); lipoprotein particle receptor binding (GO:0070325); reelin complex (GO:0110157); extracellular space (GO:0005615); integrin binding (GO:0005178)

Components:
1. Reln (Reelin, UniProt Q60841), 2 copies

EC: 3.4.21
Evidence: physical interaction evidence used in manual assertion (ECO:0000353); wwpdb:2ddu
References: PMID 16858396, PMID 27303268, PMID 21844191, PMID 10880573, PMID 28588454, PMID 10571240, PMID 10939329, PMID 10612399, PMID 28265585